a holo [SpnE polyketide synthase] (cpd48946) in ModelSEED biochemistry

formula C14H26N3O8PR2S, charge 0; SMILES *[NH2+][C@@H](COP(=O)([O-])OCC(C)(C)[C@@H](O)C(=O)NCCC(=O)NCCS)C(*)=O

MetaCyc SpnE-PKS

Formed in:
- (16S)-16-methyl-9,11,15,17,21-pentahydroxytricos-2,4,6,12-tetraenoyl-[SpnE polyketide synthase] <=> (3E,5E,7E,10R,12R,13E,16R,17R,18S,22S)-22-ethyl-10,12,16,18-tetrahydroxy-17-methyl-1-oxacyclodocosa-3,5,7,13-tetraen-2-one + a holo [SpnE polyketide synthase] (rxn57688)
Consumed in:
- NADPH + 2 H+ + Malonyl-CoA + (10S)-10-methyl-3,5,9,11,15-pentahydroxyheptadec-6-enoyl-[SpnD polyketide synthase] + a holo [SpnE polyketide synthase] <=> H2O + NADP + CoA + CO2 + (12S)-12-methyl-5,7,11,13,17-pentahydroxynonadec-2,8-dienoyl-[SpnE polyketide synthase] + a holo [SpnD polyketide synthase] (rxn57748)